Myosin light chain 5 (gene MYL5, UniProt Q02045, HMDBP07823, locus 4p16.3); also called MYLC2, MyLC-2, Myosin regulatory light chain 5, Superfast myosin regulatory light chain 2

Organism: Homo sapiens
General function: Involved in calcium ion binding
Domains: efhand (PF00036)

Associated metabolites:
Calcium

Gene Ontology:
Function: ion binding; cation binding; metal ion binding; binding; calcium ion binding

References:
PMID 15489334, PMID 1284596